L-proline biosynthesis in Exiguobacterium sp. (strain ATCC BAA-1283 / AT1b)

Class: Amino-acid biosynthesis

Sub-pathway: L-glutamate 5-semialdehyde from L-ornithine
Step 1 of 1: Ornithine aminotransferase, gene rocD (EAT1b_2277), UniProt C4L2E7, EC 2.6.1.13
  a 2-oxocarboxylate + L-ornithine = L-glutamate 5-semialdehyde + an L-alpha-amino acid [RHEA:13877]
  Cofactors: pyridoxal 5'-phosphate
  Location: Cytoplasm
  Function: Catalyzes the interconversion of ornithine to glutamate semialdehyde.
  Evidence for the pathway: by sequence model
